Pathway: lipid IV(A) biosynthesis
Organism: Francisella tularensis subsp. tularensis (strain FSC 198)

Class: Glycolipid biosynthesis

Sub-pathway: lipid IV(A) from (3R)-3-hydroxytetradecanoyl-[acyl-carrier-protein] and UDP-N-acetyl-alpha-D-glucosamine
Step 2 of 6: UDP-3-O-acyl-N-acetylglucosamine deacetylase, gene lpxC (FTF0189), UniProt Q14JP5, EC 3.5.1.108
  a UDP-3-O-[(3R)-3-hydroxyacyl]-N-acetyl-alpha-D-glucosamine + H2O = a UDP-3-O-[(3R)-3-hydroxyacyl]-alpha-D-glucosamine + acetate [RHEA:67816]
  Cofactors: Zn(2+)
  Function: Catalyzes the hydrolysis of UDP-3-O-myristoyl-N-acetylglucosamine to form UDP-3-O-myristoylglucosamine and acetate, the committed step in lipid A biosynthesis.
  Evidence for the pathway: by sequence model
Step 6 of 6: Tetraacyldisaccharide 4'-kinase, gene lpxK (FTF0110), UniProt Q14JW5, EC 2.7.1.130
  a lipid A disaccharide + ATP = a lipid IVA + ADP + H(+) [RHEA:67840]
  Function: Transfers the gamma-phosphate of ATP to the 4'-position of a tetraacyldisaccharide 1-phosphate intermediate (termed DS-1-P) to form tetraacyldisaccharide 1,4'-bis-phosphate (lipid IVA).
  Evidence for the pathway: by sequence model
